Organism: Homo sapiens
Source: UniProt family, family

Members (4):
1. C5orf63, GLRX, GLRX2, GLRX5

Category: Glutaredoxin